Pathway: L-serine biosynthesis
Organism: Leptospira biflexa serovar Patoc (strain Patoc 1 / ATCC 23582 / Paris)

Class: Amino-acid biosynthesis

Sub-pathway: L-serine from 3-phospho-D-glycerate
Step 2 of 3: Phosphoserine aminotransferase, gene serC (LEPBI_I2366), UniProt B0SKW4, EC 2.6.1.52
  O-phospho-L-serine + 2-oxoglutarate = 3-phosphooxypyruvate + L-glutamate [RHEA:14329]
  4-(phosphooxy)-L-threonine + 2-oxoglutarate = (R)-3-hydroxy-2-oxo-4-phosphooxybutanoate + L-glutamate [RHEA:16573]
  Cofactors: pyridoxal 5'-phosphate
  Location: Cytoplasm
  Function: Catalyzes the reversible conversion of 3-phosphohydroxypyruvate to phosphoserine and of 3-hydroxy-2-oxo-4-phosphonooxybutanoate to phosphohydroxythreonine.
  Evidence for the pathway: by sequence model
